Organism: Homo sapiens

Regulation collected from pathway and interaction resources:
Signalling regulators without a cited paper, each activates [this gene product]: LCK [Cui2007, Wang]
ZNF263 (Zinc finger protein 263) regulates transcription of [this gene product] [ENCODE-proximal, PAZAR, ReMap, DoRothEA confidence B; PMID 19887448]
Binding partners, no direction known: NCR1 [Cui2007, Wang]; TRAPPC3 [BioGRID, SPIKE; PMID 35697692, 18930054]

Intercellular roles and location: intracellular
NetPath pathways: Tumor necrosis factor (TNF) alpha

Target: TRAPPC9
Identifier: Q96Q05
Protein name: Trafficking protein particle complex subunit 9